Organism: Homo sapiens
Source: TRRUST v2
Content: regulatory links found by sentence-based text mining and checked by hand

Repressed targets (1):
- ATF4 (activating transcription factor 4): PMID 15781252, 17707795

Targets, direction not stated (1):
- SMAD3 (SMAD family member 3): PMID 21896644

Transcription factor: TRIB3 (tribbles pseudokinase 3)
